Reaction class: C1b-C1x:C2b+*-*+C1z:C1b-C1x; C1z-C1z:O2x+*-*+C1y:C1a+C1a+C1y-C1a+C1a+C1y; C2b-C1y:*-C1y:C1b+C2c-C1x+C1d; C2b-C1y:*-C1y:C1b+C2c-C1x+C1z; C2b-C1y:*-C1z:C1b+C2c-C1x+C1z; C2b-C1y:*-C1z:C1b+C2c-C1x+C1z; C2b-C1y:C1b+*+*-*+C1y+C1y:C2c-C1z; C2c-C1d:*-O1a:C1a+C1a+C2b-C1a+C1a+C1y; C2c-C1z:*-C1x:C1a+C1b+C2b-C1a+C1x+C1y; C2c-C1z:*-C1y:C1a+C1b+C2b-C1a+C1x+C1y; C2c-C1z:*-C1z:C1a+C1b+C2b-C1a+C1x+C1y; C2c-C1z:*-C1z:C1a+C1b+C2b-C1a+C1x+C1y; O2x-O1a:C1z-*:C1y-C1y
KEGG reaction class RC02627 (atom-type changes at the reaction centre, the different atoms and the matched atoms)

Substrate-product pairs:
  (S)-2,3-Epoxysqualene / Lupan-3beta,20-diol

Reactions:
  Lupan-3beta,20-diol <=> (S)-2,3-Epoxysqualene + H2O (R09743)

Pathways:
  Sesquiterpenoid and triterpenoid biosynthesis (rn00909)

Orthologs:
  lupeol synthase 1 [EC:4.2.1.128 5.4.99.41] (K15816)
